Relations of Homo sapiens TMEM237 in Comparative Toxicogenomics Database, through Pathway Commons
Pathway Commons computed the links between genes from records about chemicals. Many just mean that two genes share a chemical or a treatment in the cited papers.

TMEM237 has its expression controlled by NOG [PMID 27188386].
TMEM237 has its state changed by AQP7 [PMID 11972053, 32406909]; AQP9 [PMID 11972053, 19341753, 32406909]; AS3MT [PMID 28537708, 32406909]; CTSL [PMID 23968587, 32406909]; GSTO1 [PMID 16930657, 32406909]; PNP [PMID 12928150, 19248796, 32406909]; SLCO1B1 [PMID 16479312, 32406909].
TMEM237 is affected by CGP 52608 [PMID 28238834]; Copper [PMID 20971185]; Enterolactone [PMID 19167446]; FR900359 [PMID 37730182]; N(alpha)-methyl-L-tryptophan [PMID 31054353]; Resveratrol [PMID 19167446]; all-trans-retinoic acid [PMID 23724009, 33167477]; arsenite(3-) [PMID 32406909]; azathioprine [PMID 22623647]; cisplatin [PMID 27392435, 27594783]; cobalt dichloride [PMID 19320972]; copper(II) sulfate [PMID 19549813]; coumarin [PMID 35688186]; coumestrol [PMID 19167446]; cyclosporin A [PMID 27989131]; dicrotophos [PMID 28302478]; dorsomorphin [PMID 27188386]; doxorubicin [PMID 29803840]; ethanol [PMID 28986285]; ethyl methanesulfonate [PMID 23649840]; indometacin [PMID 16984733]; lead(0) [PMID 28903495]; menadione [PMID 20044591]; methyl methanesulfonate [PMID 23649840]; ribonucleotide.
TMEM237 is affected by sodium arsenite [PMID 28589171]; sunitinib [PMID 31533062]; temozolomide [PMID 31758290]; trichostatin A [PMID 24935251, 26272509, 27188386].
TMEM237 is in a complex with G3BP1; RORA.